Automatic matches of the figure's words to Homo sapiens gene names (unchecked): PARVB, PARVG, PARVA

Caption: Schematic illustrating hypothesized role of PARV+ striatal interneurons in controlling the responses of nearby SP-containing direct pathway striatal neurons to their driving input from IT-type corticostriatal neurons. Rapid feed-forward inhibition of SP+ neurons by cortically activated PARV+ neurons is hypothesized to suppress the responses of SP+ striatal neurons in nearby domains but not within the domain of the PARV+ interneuron itself. In the illustration, by suppressing cortical activation of SP+ neurons controlling behavior B, the PARV+ interneuron ensures that IT-type cortical input activates SP+ neurons controlling behavior A. In the absence of the PARV+ interneuron, the conflicting behaviors A and B would both be initiated, leading potentially to dystonia if A and B involve opposing muscle groups. PARV, parvalbumin; PARV+, parvalbuminergic; SP, substance P; IT, intratelencephalically projecting.
Paper: Striatal parvalbuminergic neurons are lost in Huntington's disease: implications for dystonia. Anton Reiner, et al. Mov Disord. 2013 Oct;28(12):1691-1699. PMC3812318, F3
Pathway figure: Schematic illustrating hypothesized role of PARV+ striatal interneurons in controlling the responses of nearby SP-containing direct pathway striatal neurons to their driving input from IT-type corticostriatal neurons
